ABL1 gain-of-function mutation
KEGG variant 25v3, Homo sapiens
Type: Gain of function
Gene: ABL1  ABL proto-oncogene 1, non-receptor tyrosine kinase

[Variations]
mutations; OmimVar: 189980

[Networks]
IgSF CAM signaling (nt06546)

[Diseases]
Congenital heart defects and skeletal malformations syndrome (H02982)

[References]
Wang X et al. Germline mutations in ABL1 cause an autosomal dominant syndrome characterized by congenital heart defects and skeletal malformations. Nat Genet 49:613-617 (2017) doi:10.1038/ng.3815
